6-pyruvoyl tetrahydrobiopterin synthase (PTS, UniProt Q03393)

Organism: Homo sapiens
Cofactors: Zinc
EC: 4.2.3.12

Reactions catalysed
Dihydroneopterin triphosphate => Dyspropterin + PPPi

Function
Involved in the biosynthesis of tetrahydrobiopterin, an essential cofactor of aromatic amino acid hydroxylases. Catalyzes the transformation of 7,8-dihydroneopterin triphosphate into 6-pyruvoyl tetrahydropterin.